2,2'-Dipyridyl
Homo sapiens, Comparative Toxicogenomics Database, MeSH D015082

2,2'-Dipyridyl results in increased expression of mRNA:
- ANGPTL4, IGFBP1 (PMID 19924283)
- MMP9 (PMID 18674879)
- VEGFA (PMID 15075239)

2,2'-Dipyridyl results in increased activity of protein:
- MMP9, VEGFA (PMID 18674879)

2,2'-Dipyridyl results in decreased expression of mRNA:
- HAMP (PMID 19924283)

2,2'-Dipyridyl results in increased expression of protein:
- HIF1A (PMID 18674879)

Interactions in context:
- 2,2'-Dipyridyl inhibits the reaction [sodium arsenite results in increased expression of CXCL8 mRNA] (PMID 24570342)
- [Copper binds to phthalic acid binds to 2,2'-Dipyridyl] which results in increased expression of H2AX protein modified form (PMID 22659117)
- Resveratrol inhibits the reaction [2,2'-Dipyridyl results in increased expression of HIF1A protein] (PMID 18674879)
- 2,2'-Dipyridyl analog inhibits the reaction [Cadmium Chloride results in increased expression of HMOX1 mRNA] (PMID 20934533)
- 2,2'-Dipyridyl analog inhibits the reaction [Cadmium Chloride results in increased expression of HMOX1 protein] (PMID 20934533)
- 2,2'-Dipyridyl inhibits the reaction [phenethyl isothiocyanate results in increased expression of HMOX1 mRNA] (PMID 26945724)
- 2,2'-Dipyridyl inhibits the reaction [phenethyl isothiocyanate results in increased expression of HMOX1 protein] (PMID 26945724)
- ferrous sulfate inhibits the reaction [2,2'-Dipyridyl analog inhibits the reaction [Cadmium Chloride results in increased expression of HMOX1 mRNA]] (PMID 20934533)
- ferrous sulfate inhibits the reaction [2,2'-Dipyridyl analog inhibits the reaction [Cadmium Chloride results in increased expression of HMOX1 protein]] (PMID 20934533)
- 2,2'-Dipyridyl inhibits the reaction [sodium arsenite results in increased expression of IL1A mRNA] (PMID 24570342)
- 2,2'-Dipyridyl inhibits the reaction [sodium arsenite results in increased expression of IL1B mRNA] (PMID 24570342)
- 2,2'-Dipyridyl inhibits the reaction [sodium arsenite results in increased expression of IL6 mRNA] (PMID 24570342)
- Resveratrol inhibits the reaction [2,2'-Dipyridyl results in increased activity of MMP9 protein] (PMID 18674879)
- 2,2'-Dipyridyl inhibits the reaction [sodium arsenite results in increased expression of TNF mRNA] (PMID 24570342)
- Resveratrol inhibits the reaction [2,2'-Dipyridyl results in increased activity of VEGFA protein] (PMID 18674879)

Effects on cell and tissue processes:
- 2,2'-Dipyridyl affects glutathione metabolic process, in HCT116 Cells (PMID 26945724)
- [2,2'-Dipyridyl affects glutathione metabolic process] which results in decreased abundance of Glutathione, in HCT116 Cells (PMID 26945724)
- 2,2'-Dipyridyl results in increased positive regulation of cell death, in Prostate, Cell Line, Tumor (PMID 22659117)
- 2,2'-Dipyridyl results in increased positive regulation of cell death, in HT29 Cells (PMID 22659117)
- [Copper binds to phthalic acid binds to 2,2'-Dipyridyl] which results in increased positive regulation of cell death, in MCF-7 Cells (PMID 22659117)
- [Copper binds to phthalic acid binds to 2,2'-Dipyridyl] which results in increased positive regulation of cell death, in Prostate, Cell Line, Tumor (PMID 22659117)
- [Copper binds to phthalic acid binds to 2,2'-Dipyridyl] which results in increased positive regulation of cell death, in Ovary, Cell Line, Tumor (PMID 22659117)
- [Copper binds to phthalic acid binds to 2,2'-Dipyridyl] which results in increased positive regulation of cell death, in HT29 Cells (PMID 22659117)
- 2,2'-Dipyridyl results in increased positive regulation of reactive oxygen species biosynthetic process, in Ovary, Cell Line, Tumor (PMID 22659117)
- [Copper binds to phthalic acid binds to 2,2'-Dipyridyl] which results in increased positive regulation of reactive oxygen species biosynthetic process, in Ovary, Cell Line, Tumor (PMID 22659117)
- 2,2'-Dipyridyl inhibits the reaction [sodium arsenite results in increased reactive oxygen species metabolic process], in Urothelium, Cell Line (PMID 24570342)
